A biochemical reaction

[Equation]
ATP + D-Threonate <=> ADP + 4-Phospho-D-threonate

[Compounds]
* ATP (C00002, C10H16N5O13P3)
* ADP (C00008, C10H15N5O10P2)
* 4-Phospho-D-threonate (C21585, C4H9O8P)
* D-Threonate (C21649, C4H8O5)

[Substrate-product pairs]
* ATP / ADP (RC00002)
* 4-Phospho-D-threonate / D-Threonate (RC00017)

This reaction is ATP:D-threonate 4-phosphotransferase.
KEGG reaction R11784

[Enzymes]
* D-threonate 4-kinase (EC 2.7.1.219)

[Orthologs]
* D-threonate/D-erythronate kinase (dtnK, denK, K22129)

[Cross-references]
* RHEA: 52391
